Pathway figure: Working model of an integrated axon degeneration signaling cascade
Paper: Axon self destruction: new links among SARM1, MAPKs, and NAD+ metabolism. Josiah Gerdts, et al. Neuron. ;89(3):449-460. PMC4742785, F4
Automatic matches of the figure's words to Homo sapiens gene names (unchecked): ZNRF1, AKT1, SARM1, NMNAT2

Caption: Working model of an integrated axon degeneration signaling cascade. Injury leads to SARM1 activation () and NMNAT2 depletion (). PHR1 promotes NMNAT2 turnover, leading to faster depletion (; ). Activated SARM1 promotes NAD+ depletion () and NMNAT2 loss prevents NAD+ synthesis and causes an increased NMN to ATP+ADP+AMP ratio, which may activate SARM1 (). NAD+ loss leads to glycolytic failure and ATP depletion. SARM1 also activates MAPK pathway signaling (), which promotes SCG10 proteolysis () and contributes to ATP depletion, perhaps via NAD+ depletion. MAPK activation is counteracted by injury-stimulated ATK1 activity (), and AKT is in turn destabilized by ZNRF1 (). Energetic failure promotes ionic imbalance including intraaxonal calcium accumulation, leading to calpain activation and proteolysis of intermediate filaments in the axonal cytoskeleton (). Cumulative structural damage leads to irreversible fragmentation of the damaged axon (). Arrows with questions marks (?) reflect postulated interactions.
